Ortholog: type I protein arginine methyltransferase
KEGG ortholog K11435
Symbol: PRMT2
EC: 2.1.1.319

[Reactions catalysed]
  S-Adenosyl-L-methionine + Protein-L-arginine <=> S-Adenosyl-L-homocysteine + Protein N(omega)-methyl-L-arginine (R11216)
  S-Adenosyl-L-methionine + Protein N(omega)-methyl-L-arginine <=> S-Adenosyl-L-homocysteine + Protein N(omega),N(omega)-dimethyl-L-arginine (R11217)
  2 S-Adenosyl-L-methionine + Protein-L-arginine <=> 2 S-Adenosyl-L-homocysteine + Protein N(omega),N(omega)-dimethyl-L-arginine (R11219)

[Functional classification]
  KEGG Orthology (KO) > Brite Hierarchies > Protein families: genetic information processing > Chromosome and associated proteins
  Enzymes > 2. Transferases > 2.1  Transferring one-carbon groups > 2.1.1  Methyltransferases > 2.1.1.319  type I protein arginine methyltransferase
  Chromosome and associated proteins > Eukaryotic type > Histone modification proteins > HMTs (histone methyltransferases) > PRMTs (protein arginine metyltransferases)

[Genes in model organisms]
  Homo sapiens (human): PRMT2
  Mus musculus (house mouse): Prmt2
  Rattus norvegicus (rat): Prmt2
  Danio rerio (zebrafish): prmt2

[Cross-references]
  GO: 0016274

[References]
  Lakowski TM and Frankel A. Kinetic analysis of human protein arginine N-methyltransferase 2: formation of monomethyl- and asymmetric dimethyl-arginine residues on histone H4. Biochem J 421:253-61 (2009) doi:10.1042/BJ20090268
